Organism: Homo sapiens

Regulation collected from pathway and interaction resources:
FOXP3 (Forkhead box protein P3) regulates transcription of [this gene product] [HTRIdb; PMID 20554955]
Binding partners, no direction known: PUF60 [HPRD, IntAct, SPIKE; PMID 16189514, 25416956]

Intercellular roles and location: intracellular

Target: BORCS5
Identifier: Q969J3
Protein name: BLOC-1-related complex subunit 5